Reaction: 4-hydroxyphenylacetate (MNXM735208) [side 1] = 4-hydroxyphenylacetate (MNXM735208) [side 2]
Mass and charge balanced. Transport between compartments.

The same reaction in each source database:
- BiGG: 4 Hydroxyphenylacetic acid C8H8O3 [cytosol] = 4 Hydroxyphenylacetic acid C8H8O3 [periplasm]
- BiGG: 4 Hydroxyphenylacetic acid C8H8O3 [periplasm] = 4 Hydroxyphenylacetic acid C8H8O3 [extracellular]
- BiGG: 4 Hydroxyphenylacetic acid C8H8O3 [model boundary] = 4 Hydroxyphenylacetic acid C8H8O3 [extracellular]
- BiGG: 4-Hydroxyphenylacetate [model boundary] = 4-Hydroxyphenylacetate [extracellular]
- BiGG: 4-Hydroxyphenylacetate [extracellular] = 4-Hydroxyphenylacetate [cytosol]
- BiGG: 4-Hydroxyphenylacetate [periplasm] = 4-Hydroxyphenylacetate [extracellular]
- Rhea: 4-hydroxyphenylacetate(in) = 4-hydroxyphenylacetate(out)
- VMH: 4-hydroxyphenylacetate [extracellular] => 4-hydroxyphenylacetate [periplasm]
- VMH: 4-hydroxyphenylacetate [cytosol] => 4-hydroxyphenylacetate [extracellular]

Names: HPA permease; 4 hydroxyphenylacetate transport via diffusion extracellular to periplasm; 4 hydroxy phenylacetic acid exhcnage; 4 hydroxyphenylacetate exchange; Hydroxyphenylacetate transport via diffusion; 4-hydroxyphenylacetate transport via diffusion (extracellular to periplasm)

Source identifiers: BiGG 4HPAtpp, BiGG 4hoxpactex, BiGG EX_4hoxpac_e, BiGG EX_4hphac_e, BiGG HPACtr, BiGG HPAtex, Rhea 33175, VMH 4HPHACtex, VMH HPACtr
MetaNetX MNXR137954
